Cellulose Metabolism in Thermotoga maritima MSB8
Subsystem of Published model T_Maritima, a genome-scale metabolic model of Thermotoga maritima MSB8. It holds 4 reactions and 4 genes.
The model file names no subsystems; reactions are grouped by the subsystem or pathway that their identifiers have in BiGG, VMH, KEGG or MetaCyc, so a group may be only a fragment of its pathway.

reaction | equation | compartment | EC | gene rule | PMID
celluase | cellulose (n=4 repeating units) + H2O -> 2 cellobiose | cytoplasm | - | TM_1524 | -
cellobiose phosphorylase | cellobiose + Phosphate <-> D-Glucose 1-phosphate + D-Glucose | cytoplasm | 2.4.1.20 | TM_1848 | -
celluase | cellulose (n=6 repeating units) + 2 H2O -> 3 cellobiose | cytoplasm | - | TM_1524 | -
endoglucanase (beta-1,4 glc) (extracellular) | celluose (n=500 repeating units, beta-1,4 glc) + 124 H2O -> 125 cellulose (n=4 repeating units) | extracellular | - | TM_1525 or TM_0305 | -

Genes: TM_1524, TM_1848, TM_1525, TM_0305